Relations of Homo sapiens FMO3 in Comparative Toxicogenomics Database, through Pathway Commons
Gene-to-gene relations here were derived automatically, often by joining two papers through a shared chemical. They need not mean that one gene acts on the other.

FMO3 catalyses a step that follows the step catalysed by SLC22A2 [PMID 15286053, 16006492]; SLC22A6 [PMID 15286053, 16006492]; SLC22A7 [PMID 15286053, 16006492]; SLC22A8 [PMID 15286053, 15319347, 16006492, 16291876].
FMO3 controls consumption of N,N-dimethyltryptamine [PMID 27320963]; Nicotine [PMID 12504349]; Olivacine [PMID 14709624]; Ranitidine [PMID 15286053]; almotriptan [PMID 12642466]; amitriptyline [PMID 27320963]; benzydamine [PMID 17142560, 21435388]; clozapine [PMID 18809730, 27320963]; methamphetamine [PMID 27320963]; methimazole [PMID 17050781]; perazine [PMID 11026737]; sulindac [PMID 15623613, 17050781]; sulindac sulfide [PMID 17142560, 17559352]; trimethylamine [PMID 4195988, 5048998, 9536088, 11414682, 12214664, 12893987 and 6 more].
FMO3 controls production of Clozapine N-oxide [PMID 18809730, 27320963]; amitriptylinoxide [PMID 27320963]; imipramine oxide [PMID 27320963].
FMO3 has its expression controlled by INS [PMID 28628672].
FMO3 is affected by 2,3,7,8-tetrachlorodibenzodioxine [PMID 20106945, 21215274, 21724226]; 3-isobutyl-1-methyl-7H-xanthine [PMID 28628672]; Heliotrine [PMID 26100227]; S-(1,2-dichlorovinyl)-L-cysteine [PMID 37544576]; S-butyl-DL-homocysteine (S,R)-sulfoximine [PMID 12093470]; Senkirkine [PMID 26100227]; aflatoxin B1 [PMID 22100608, 27153756, 33354967]; benzo[a]pyrene [PMID 27901495]; benzydamine [PMID 18809730]; bisphenol A [PMID 28628672]; cyclosporin A [PMID 20106945, 21865292, 27989131]; dexamethasone [PMID 28628672]; disodium selenite [PMID 24383545]; indometacin [PMID 28628672]; paracetamol [PMID 18544908, 29067470]; perfluorononanoic acid [PMID 32588087]; pyrrolizidine alkaloid [PMID 26100227]; temozolomide [PMID 31758290]; valproic acid [PMID 29154799].